SRP19 (signal recognition particle 19kDa)
Signalling relations curated in SPIKE. Organism: Homo sapiens.

- Interacts with: SRP54 (IP) [PMID 16189514]; IPO8 (IP) [PMID 16713569]; KPNA1 (IP) [PMID 16713569]